CV 6504
Homo sapiens, Comparative Toxicogenomics Database, MeSH C067513

Interactions in context:
- CV 6504 inhibits the reaction [DCD protein results in increased expression of PSMA2 mRNA] (PMID 15451026)
- CV 6504 inhibits the reaction [DCD protein results in increased expression of PSMB5 mRNA] (PMID 15451026)
